# The Frataxin (Frataxin) Family (TC 9.B.21)

Transporter Classification Database family. Class 9: Incompletely Characterized Transport Systems; subclass 9.B: Putative transport proteins. 4 transport systems.

9.B.21.1.1  Frataxin (Fxn; FrdA) of 210 aas. Defective in the inherited neuro- and cardio-degenerative disease, Friedreich's ataxia (FA), caused by the deficient expression of frataxin that leads to deleterious alterations in iron metabolism (Chiang et al. 2016).
Example: Frataxin of Homo sapiens (Q16595) [Animals]
Protein: FXN (Q16595) - Frataxin, mitochondrial - Homo sapiens (Human) - Mitochondrion
Structures: 1EKG, 1LY7, 3S4M, 3S5D, 3S5E, 3S5F, 3T3J, 3T3K, 3T3L, 3T3T, 3T3X, 5KZ5, 6NZU
OMIM: 229300, 606829
PMIDs: 8596916, 15164053, 15489334, 17468497, 9302253, 9241270, 10545606, 10428860, 11020385, 16608849, 17331979, 10900192, 10903947, 9150176, 9779809, 10732799, 9989622, 10874325
Pfam: PF01491

9.B.21.1.2  Frataxin homologue, Yfh1, of 174 aas. Promotes the biosynthesis of heme as well as the assembly and repair of iron-sulfur clusters by delivering Fe2+ to proteins involved in these pathways. It also plays a role in the protection against iron-catalyzed oxidative stress through its ability to catalyze the oxidation of Fe2+ to Fe3+. It can store large amounts of the metal in the form of a ferrihydrite mineral by oligomerization and may be involved in the regulation of the mitochondrial electron transport chain (Karlberg et al. 2006).
Example: Yfh1 of Saccharomyces cerevisiae (Baker's yeast)
Protein: YFH1 (Q07540) - Frataxin homolog, mitochondrial - Saccharomyces cerevisiae (strain ATCC 204508 / S288c) (Baker's yeast) - Mitochondrion matrix
Structures: 2FQL, 2GA5, 3OEQ, 3OER, 4EC2, 5T0V, 5TRE

9.B.21.1.6  
Substrates: lipid

9.B.21.2.1  The CyaY protein of 106 aas is an iron transport protein for iron-sulfur (Fe-S) cluster biosynthetic systems (Uchida et al. 2017). It also transports iron to ferrochelatase that catalyzes insertion of Fe2+ into protoporphyrin IX. Uchida et al. 2017 found that CyaY has the ability to bind heme as well as iron.
Example: CyaY of E. coli (P27838) [Bacteria]
Protein: cyaY (P27838) - Iron-sulfur cluster assembly protein CyaY - Escherichia coli (strain K12) - Mitochondrion
Structures: 1EW4, 1SOY, 2EFF, 2P1X
PMIDs: 6393056, 8874804, 1379743, 9278503, 16738553, 8418825, 10452520, 10908679
Pfam: PF01491